Reaction catalysed:
- a di-trans,poly-cis-dolichyl beta-D-mannosyl phosphate + H2O = D-mannose + a di-trans,poly-cis-dolichyl phosphate + H(+)
Rhea reactions: a di-trans,poly-cis-dolichyl beta-D-mannosyl phosphate + H2O = D-mannose + a di-trans,poly-cis-dolichyl phosphate + H(+) (RHEA:12989)

This is EC 3.1.4.49, dolichylphosphate-mannose phosphodiesterase.
Other names: mannosylphosphodolichol phosphodiesterase
Class: Hydrolases (EC 3.-.-.-) > Acting on ester bonds (EC 3.1.-.-) > Phosphoric diester hydrolases (EC 3.1.4.-)
